Pathway figure: Hepatocyte growth factor and Hedgehog loops between cancer cells and cancer-associated fibroblasts
Paper: Advances in the diagnosis and treatment of MET-variant digestive tract tumors. Chen Zhang, et al. World J Gastrointest Oncol. 2024 Nov 15;16(11). PMC11551650, F5

Caption: Hepatocyte growth factor and Hedgehog loops between cancer cells and cancer-associated fibroblasts. Hepatocyte growth factor (HGF) and Hedgehog (Hh) pathways form a feedback loop between cancer cells and cancer-associated fibroblasts. Cancer-associated fibroblasts secrete hepatocyte growth factor, activate c-Met receptors in cancer cells, trigger downstream signaling pathways, and thus enhance the proliferation, migration, and invasion of cancer cells. bFGF: Basic fibroblast growth factor; IL: Interleukin; TNF: Tumor necrosis factor; Hh: Hedgehog; MMP: Matrix metalloproteinase; ECM: Extracellular matrix; tcHGF: Truncated hepatocyte growth factor; CAFS: Cancer-associated fibroblasts; sCHGF: Soluble hepatocyte growth factor
